RHOC: innate immunity interactions
Curated in InnateDB. Organism: Homo sapiens.

- RHOC interacts with FAM65B (physical association). two hybrid, PMID 25416956